Curated chemical-gene interactions, Comparative Toxicogenomics Database
Organism: Rattus norvegicus

Interactions in context:
- 666-15 compound promotes the reaction [[the compound Potassium Tartrate results in increased abundance of the compound] which results in decreased expression of BCL2 protein] (PMID 32920012)
- [the compound Potassium Tartrate results in increased abundance of the compound] which results in decreased expression of BCL2 protein (PMID 32920012)
- [the compound Potassium Tartrate results in increased abundance of the compound] which results in increased cleavage of CASP3 protein (PMID 32920012)
- 666-15 compound inhibits the reaction [[the compound Potassium Tartrate results in increased abundance of the compound] which results in increased expression of CCND1 protein] (PMID 34571074)
- [the compound Potassium Tartrate results in increased abundance of the compound] which results in increased expression of CCND1 protein (PMID 34571074)
- SB 203580 inhibits the reaction [[the compound Potassium Tartrate results in increased abundance of the compound] which results in increased expression of CCND1 protein] (PMID 34571074)
- U 0126 inhibits the reaction [[the compound Potassium Tartrate results in increased abundance of the compound] which results in increased expression of CCND1 protein] (PMID 34571074)
- [the compound Potassium Tartrate results in increased abundance of the compound] which results in increased phosphorylation of CREB1 protein (PMID 32920012, 34571074)
- pyrazolanthrone inhibits the reaction [[the compound Potassium Tartrate results in increased abundance of the compound] which results in increased phosphorylation of CREB1 protein] (PMID 32920012)
- SB 203580 inhibits the reaction [[the compound Potassium Tartrate results in increased abundance of the compound] which results in increased phosphorylation of CREB1 protein] (PMID 34571074)
- U 0126 inhibits the reaction [[the compound Potassium Tartrate results in increased abundance of the compound] which results in increased phosphorylation of CREB1 protein] (PMID 34571074)
- 666-15 compound inhibits the reaction [[the compound Potassium Tartrate results in increased abundance of the compound] which results in increased expression of GFAP protein] (PMID 34571074)
- [the compound Potassium Tartrate results in increased abundance of the compound] which results in increased expression of GFAP mRNA (PMID 34571074)
- [the compound Potassium Tartrate results in increased abundance of the compound] which results in increased expression of GFAP protein (PMID 34571074)
- SB 203580 inhibits the reaction [[the compound Potassium Tartrate results in increased abundance of the compound] which results in increased expression of GFAP mRNA] (PMID 34571074)
- SB 203580 inhibits the reaction [[the compound Potassium Tartrate results in increased abundance of the compound] which results in increased expression of GFAP protein] (PMID 34571074)
- U 0126 inhibits the reaction [[the compound Potassium Tartrate results in increased abundance of the compound] which results in increased expression of GFAP mRNA] (PMID 34571074)
- [the compound Potassium Tartrate results in increased abundance of the compound] which results in increased phosphorylation of MAPK1 protein (PMID 32920012, 34571074)
- [the compound Potassium Tartrate results in increased abundance of the compound] which results in increased phosphorylation of MAPK3 protein (PMID 32920012, 34571074)
- 666-15 compound inhibits the reaction [[the compound Potassium Tartrate results in increased abundance of the compound] which results in increased expression of NOS2 protein] (PMID 34571074)
- [the compound Potassium Tartrate results in increased abundance of the compound] which results in increased expression of NOS2 mRNA (PMID 34571074)
- [the compound Potassium Tartrate results in increased abundance of the compound] which results in increased expression of NOS2 protein (PMID 34571074)
- SB 203580 inhibits the reaction [[the compound Potassium Tartrate results in increased abundance of the compound] which results in increased expression of NOS2 mRNA] (PMID 34571074)
- SB 203580 inhibits the reaction [[the compound Potassium Tartrate results in increased abundance of the compound] which results in increased expression of NOS2 protein] (PMID 34571074)
- [the compound Potassium Tartrate results in increased abundance of the compound] which results in increased expression of PCNA protein (PMID 34571074)

Effects on cell and tissue processes:
- 666-15 compound promotes the reaction [[the compound Potassium Tartrate results in increased abundance of the compound] which results in increased apoptotic process], in PC12 Cells (PMID 32920012)
- [the compound Potassium Tartrate results in increased abundance of the compound] which results in increased apoptotic process, in PC12 Cells (PMID 32920012)
- [the compound Potassium Tartrate results in increased abundance of the compound] which results in decreased cellular metabolic process, in PC12 Cells (PMID 32920012)
- [the compound Potassium Tartrate results in increased abundance of the compound] which results in increased cellular metabolic process, in Neuroglia, Cell Line, Tumor (PMID 34571074)

Compound: Antimony (MeSH D000965)
